pregnenolone sulfate
Rattus norvegicus, Comparative Toxicogenomics Database, MeSH C018370

Interactions in context:
- pregnenolone sulfate inhibits the reaction [gamma-Aminobutyric Acid binds to and affects the activity of [GABRA1 protein binds to GABRB2 protein binds to GABRG2 protein]] (PMID 17054655)
- pregnenolone sulfate results in decreased activity of [GABRA1 protein binds to GABRB2 protein binds to GABRG2 protein] (PMID 17054655)

Effects on cell and tissue processes:
- pregnenolone sulfate results in increased behavioral response to chemical pain (PMID 25361167)
- [Saccharin affects metabolic process] which results in increased abundance of pregnenolone sulfate, in Feces (PMID 35588986)
- isosakuranetin inhibits the reaction [pregnenolone sulfate results in increased positive regulation of cation channel activity], in Ganglia, Spinal, Neurons (PMID 25361167)
- liquiritigenin inhibits the reaction [pregnenolone sulfate results in increased positive regulation of cation channel activity], in Ganglia, Spinal, Neurons (PMID 25361167)
- pregnenolone sulfate results in increased positive regulation of cation channel activity, in Ganglia, Spinal, Neurons (PMID 25361167)
